Regulon: PP2948 regulon
Species: Pseudomonas putida KT2440
Database: RegPrecise 3
Regulator family: GntR/MocR
Regulator locus tag: PP2948
Regulog: PP2948 - Pseudomonadaceae
Regulator type: Transcription factor
Size: 1 genes in 1 operons
Method: comparative genomics reconstruction; positions are relative to the first gene's start codon

Regulated operons:
Operon COG697
  Site: AACTGTGCTGG-(8)-GCATAACAGTT-(6)-AAGTGTATTGG at -112 (score 13.6)
  COG697 (PP2949): Permease of the drug/metabolite transporter (DMT) superfamily, COG697(RhaT)
